Pathway figure: Figure illustrates the cellular mechanism of cuproptosis, a copper-induced cell death pathway
Paper: Cuproptosis: A Review on Mechanisms, Role in Solid and Hematological Tumors, and Association with Viral Infections. Pietro Tralongo, et al. Mediterr J Hematol Infect Dis. 2025;17(1). PMC12240258, F1
Candidate Homo sapiens genes, from OCR of the figure and alias matching: ATP7B, ATP7A, COA6, SLC25A3, SCO1, SCO2, FDX1, LIAS, DLAT

Caption: The figure illustrates the cellular mechanism of cuproptosis, a copper-induced cell death pathway. Copper enters cells via CTR1, is reduced by STEAP, and is trafficked by chaperones like ATOX1, CCS, and COX17 to destinations including the mitochondria. Excess Cu+ binds to lipoylated DLAT in the mitochondria, causing protein aggregation, Fe-S cluster loss, and proteotoxic stress. Elesclomol enhances this process, while MT, GSH, and transcription factors like Nrf2 help regulate copper levels. Cuproptosis is especially relevant in cancer cell metabolism. ES Elesclomol; STEAP Six-transmembrane epithelial antigen of the prostate; CTR1 Copper transporter 1; CCS Copper chaperone for superoxide dismutase; ATOX1 Antioxidant 1 copper chaperone; COX17 Cytochrome c oxidase copper chaperone; SOD1 Superoxide dismutase 1; MT Metallothioneins; GSH Glutathione; COA6 Cytochrome c oxidase assembly factor 6; SCO1/2 Synthesis of cytochrome c oxidase; COX Cytochrome c oxidase; MTF-1 Metal Regulatory Transcription Factor 1; Nrf2 Nuclear factor erythroid 2-related factor 2; SLC25A3 Solute carrier family 25 member 3; ATP7A/B ATPase copper transporting alpha/beta
